Glioblastoma signaling pathways
Amino acid metabolism in glioblastoma pathogenesis, immune evasion, and treatment resistance. Shriyansh Srivastava, et al. Cancer Cell Int. 2025;25(NA). PMC11908050, F1

Glioblastoma signaling pathways. The figure illustrates the PI3K/Akt signaling pathway, a key regulator of GBM biology, highlighting its role in cellular proliferation, survival, metabolism, and angiogenesis. Key components such as receptor tyrosine kinases (RTKs), PI3K, Akt, mTOR, and downstream effectors involved in cell cycle regulation, apoptosis inhibition, and metabolic reprogramming are shown. The highlighted nodes represent specific gene alterations relevant to GBM pathogenesis and therapeutic resistance. (The figure is generated using R programming with the “pathview” package to visualize gene expression data on the KEGG pathway map)

Automatic matches of the figure's words to Homo sapiens gene names (unchecked): MTOR, EIF4E, RHEB, GRB2, SYK, BCR, RAC1, CD19, PTEN, RBL2, BAD, ME1, MYB
